Automatic matches of the figure's words to Homo sapiens gene names (unchecked): EIF2A, ELF2, ATF4

Caption: ER stress-induced pathways. The induced UPR pathway, orchestrated by the sensors PERK, ATF6, and IRE1, can lead to an adaptive response or apoptosis. PERK is maintained in its inactive state through its association with BiP. An increase in unfolded proteins in the ER lumen causes the release of BiP from the PERK stress-sensing domain, resulting in PERK activation via auto-phosphorylation and oligomerization. Activated PERK phosphorylates eIF2α in the cytoplasm, resulting in reduced activity of eIF2. ATF4 is increased under conditions of limiting eIF2, reducing global protein synthesis as a mechanism to manage the load of unfolded proteins in the ER. ERAD pathway targets unfolded proteins inside the ER, dislocates them to the cytosol for degradation. Calcium influx (SERCA) pumps and efflux (ITPR) pumps maintain the calcium homeostasis in the ER as well as in the cytosol. Depletion of calcium in the ER induces ER stress, and its accumulation in the cytosol can lead to apoptosis by a cascade of caspases
Paper: Protein kinase R-like ER kinase (PERK) is involved in the endoplasmic reticulum stress response of its psyllid vector to Candidatus Liberibacter solanacearum infection. Ola Jassar, et al. Microbiol Spectr. 2026 Feb;14(2). PMC12889044, F1
Pathway figure: ER stress-induced pathways
